DDT
Organism: Homo sapiens
Identifier: P30046
Protein name: D-dopachrome decarboxylase

Regulation collected from pathway and interaction resources:
AR (Androgen receptor) induces transcription of DDT [IntAct, TFactS, DoRothEA confidence A; PMID 17553165]

Intercellular roles and location: ecm, extracellular, intracellular